EC 1.1.1.28, D-lactate dehydrogenase (SABIO-RK enzyme)
Other names: (R)-lactate:NAD+ oxidoreductase; lactic acid dehydrogenase; lactic acid dehydrogenase; D-specific lactic dehydrogenase; D-(-)-lactate dehydrogenase (NAD+); D-lactic acid dehydrogenase; D-lactic dehydrogenase
Class: Oxidoreductases > Acting on the CH-OH group of donors > With NAD(+) or NADP(+) as acceptor

Reactions measured:
- NAD+ + L-Lactate <-> Pyruvate + NADH + H+
- NAD+ + D-Lactate <-> Pyruvate + NADH + H+
- NAD+ + 2-Hydroxybutyrate <-> NADH + H+ + 2-Oxobutyrate
- NADP+ + Phenyllactate <-> H+ + NADPH + Phenylpyruvate
- H+ + NADPH + 2-Oxobutyrate <-> NADP+ + D-2-Hydroxybutyrate
- Pyruvate + H+ + NADPH <-> NADP+ + D-Lactate
- Pyruvate + H+ + Deamino-NADH <-> Deamino-NAD+ + D-Lactate
- D-Lactate + 3-Acetylpyridine-adenine dinucleotide <-> Pyruvate + H+ + Reduced 3-acetylpyridine-adenine dinucleotide
- NADH + H+ + 3-Hydroxypyruvate <-> NAD+ + Glycerate
- NAD+ + Phenyllactate <-> NADH + H+ + Phenylpyruvate
- NADH + H+ + 2-Oxopentanoate <-> NAD+ + 2-Hydroxyvalerate
- NADH + H+ + alpha-Ketovaline <-> NAD+ + 2-Hydroxyisovalerate
- NADH + H+ + 2-Oxohexanoate <-> NAD+ + 2-Hydroxycaproate
- NADH + H+ + 4-Methyl-2-oxopentanoate <-> NAD+ + 2-Hydroxyisocaproate
- NADH + H+ + 3-Bromopyruvate <-> NAD+ + 3-Bromolactate
- NAD+ + D-Malate <-> NADH + H+ + Oxaloacetate
- NAD+ + Glycolate <-> NADH + H+ + Glyoxylate